Derl2 (MGI:MGI:2151483)
GO-CAM causal activity model. Organism: Mus musculus.

Annotated activities:
- Derl2 acts causally upstream of or within suckling behavior [mutant phenotype: PMID 21220515]
- Derl2 acts causally upstream of or within retrograde protein transport, ER to cytosol (occurs in fibroblast) [mutant phenotype: PMID 21220515]
Other statements:
- Derl2 (located in early endosome) [direct assay: PMID 19509052]
- Derl2 (located in endoplasmic reticulum) [direct assay: PMID 19509052]
- Derl2 (located in late endosome) [direct assay: PMID 19509052]